Text mining of the figure suggests these Homo sapiens genes: MTHFR, HLA-DRB1, CBS, BHMT

Caption: Metabolic pathway of homocysteine. Homocysteine is produced through transmethylation of methionine. It is metabolised into cysteine by vitamin B6 (B6)–dependent cystathionine β-synthase (CBS). Remethylation of homocysteine to methionine occurs in a folate dependent pathway (that is catalysed by vitamin B12 (B12) dependent methionine synthase (MS) with involving folate dependent methylenetetrahydrofolate reductase (MTHFR)) or a folate independent pathway (that is catalysed by betaine-homocysteine methyltransferase (BHMT). 5-MTHF indicates 5-Methylenetetrahydrofolate; 5,10-MeTHF, 5,10-Methylenetetrahydrofolate; MT, Methyltransferase.
Paper: A case series of cerebral venous thrombosis as the first manifestation of homocystinuria. Antonio Ochoa-Ferraro, et al. Eur Stroke J. 2021 Dec;6(4):420-427. PMC8948514, F1
Pathway figure: Case series of cerebral venous thrombosis as the first manifestation of homocystinuria
